Summary diagram of the proposed mechanisms underlying protective effects of C3G against glutamate-induced oxidative/ER stress apoptosis in HT22 cells
Cyanidin-3-glucoside activates Nrf2-antioxidant response element and protects against glutamate-induced oxidative and endoplasmic reticulum stress in HT22 hippocampal neuronal cells. Monruedee Sukprasansap, et al. BMC Complement Med Ther. 2020;20:46. PMC7076852, F7

Summary diagram of the proposed mechanisms underlying protective effects of C3G against glutamate-induced oxidative/ER stress apoptosis in HT22 cells. Prolonged glutamate-induced ROS production stimulates oxidative stress lead to ER stress. The resultant oxidative stress activate the specific ER stress apoptosis mechanisms involving calcium ion-mediated calpain activation contribute to caspase-12 cascades apoptosis signal, together with CHOP apoptosis pathway. C3G is able to reduce ROS and trigger survival marker proteins including p-ERK/ERK and Nrf2 expression, leading to an increase level of the endogenous antioxidant and phase II detoxifying enzymes function. As a consequence, these effects resulted in the inhibition of apoptotic-ER stress signaling proteins and enhancing HT22 neuronal cell survival via the ERK/Nrf2 signaling pathway

Text mining of the figure suggests these Homo sapiens genes: CAT, E11S, ELL
